Obidoxime Chloride
Electrophorus electricus, Comparative Toxicogenomics Database, MeSH D009768

Interactions in context:
- Obidoxime Chloride inhibits the reaction [Isoflurophate results in decreased activity of ACHE protein] (PMID 24065055, 24345352)
- Obidoxime Chloride inhibits the reaction [methamidophos results in decreased activity of ACHE protein] (PMID 3240095, 7059283)
- Obidoxime Chloride inhibits the reaction [Paraoxon results in decreased activity of ACHE protein] (PMID 24065055, 24345352)
- Obidoxime Chloride inhibits the reaction [VX-agent results in decreased activity of ACHE protein] (PMID 24345352)
